Pathway: L-histidine biosynthesis
Organism: Limosilactobacillus fermentum (strain NBRC 3956 / LMG 18251) (Lactobacillus fermentum)

Class: Amino-acid biosynthesis

Sub-pathway: L-histidine from 5-phospho-alpha-D-ribose 1-diphosphate
Step 1 of 9: ATP phosphoribosyltransferase regulatory subunit, gene hisZ (LAF_0755), UniProt B2GBQ9
  Location: Cytoplasm
  Function: Required for the first step of histidine biosynthesis. May allow the feedback regulation of ATP phosphoribosyltransferase activity by histidine.
  Evidence for the pathway: by sequence model
Step 2 of 9: Phosphoribosyl-ATP pyrophosphatase, gene hisE (LAF_0763), UniProt B2GBR7, EC 3.6.1.31
  1-(5-phospho-beta-D-ribosyl)-ATP + H2O = 1-(5-phospho-beta-D-ribosyl)-5'-AMP + diphosphate + H(+) [RHEA:22828]
  Location: Cytoplasm
  Evidence for the pathway: by sequence model
Step 5 of 9: Imidazole glycerol phosphate synthase subunit HisF, gene hisF (LAF_0761), UniProt B2GBR5, EC 4.3.2.10
  5-[(5-phospho-1-deoxy-D-ribulos-1-ylimino)methylamino]-1-(5-phospho-beta-D-ribosyl)imidazole-4-carboxamide + L-glutamine = D-erythro-1-(imidazol-4-yl)glycerol 3-phosphate + 5-amino-1-(5-phospho-beta-D-ribosyl)imidazole-4-carboxamide + L-glutamate + H(+) [RHEA:24793]
  Location: Cytoplasm
  Function: IGPS catalyzes the conversion of PRFAR and glutamine to IGP, AICAR and glutamate. The HisF subunit catalyzes the cyclization activity that produces IGP and AICAR from PRFAR using the ammonia provided by the HisH subunit.
  Evidence for the pathway: by sequence model
Step 6 of 9: Imidazoleglycerol-phosphate dehydratase, gene hisB (LAF_0758), UniProt B2GBR2, EC 4.2.1.19
  D-erythro-1-(imidazol-4-yl)glycerol 3-phosphate = 3-(imidazol-4-yl)-2-oxopropyl phosphate + H2O [RHEA:11040]
  Location: Cytoplasm
  Evidence for the pathway: by sequence model
Step 7 of 9: Histidinol-phosphate aminotransferase, gene hisC (LAF_0764), UniProt B2GBR8, EC 2.6.1.9
  L-histidinol phosphate + 2-oxoglutarate = 3-(imidazol-4-yl)-2-oxopropyl phosphate + L-glutamate [RHEA:23744]
  Cofactors: pyridoxal 5'-phosphate
  Evidence for the pathway: by sequence model
